MIR1267 (Homo sapiens): relations recorded in Comparative Toxicogenomics Database

MIR1267 is affected by decabromodiphenyl ether [PMID 34166751]; methamidophos [PMID 30602960].